iSbBS512_1146: Lysine Metabolism
Organism: Shigella boydii CDC 3083-94
2 reactions and 2 genes.

1. Piperideine dehydrogenase, EC 1.5.1
   2 H2O + NAD+ + Piperideine => 5-Aminopentanoate + H+ + NADH  (cytosol)
   Genes: garR [SbBS512_E3233]

2. Glutaryl-CoA synthetase, EC 6.2.1.6
   ATP + CoA + Glutarate => ADP + Glutaryl-CoA mitochondria + Phosphate  (cytosol)
   Genes: sucD [SbBS512_E0648]

Genes: garR, sucD